Regulator: Cullin4-RBX1-DDB1
Type: complex
Organism: Homo sapiens
Identifier: SIGNOR-C119
Members: RBX1, CUL4A, DDB1, CRBN

Targets:
1. Cullin4-RBX1-DDB1 (complex) up-regulates the activity of OPTN by polyubiquitination at Lys501. PMID 32014991
2. Cullin4-RBX1-DDB1 (complex) destabilizes CDT1 by polyubiquitination. PMID 14578910
3. Cullin4-RBX1-DDB1 (complex) destabilizes GEN1 by polyubiquitination. PMID 31409866
4. Cullin4-RBX1-DDB1 (complex) destabilizes IKZF1 by polyubiquitination. PMID 24292625
5. Cullin4-RBX1-DDB1 (complex) destabilizes MAGEA3 by polyubiquitination. PMID 31267705
6. Cullin4-RBX1-DDB1 (complex) destabilizes MAGEA6 by polyubiquitination. PMID 31267705
7. Cullin4-RBX1-DDB1 (complex) destabilizes MCM10 by polyubiquitination. PMID 22570418
8. Cullin4-RBX1-DDB1 (complex) destabilizes MYC by polyubiquitination. PMID 20551172
9. Cullin4-RBX1-DDB1 (complex) destabilizes NF2 by polyubiquitination. PMID 18332868
10. Cullin4-RBX1-DDB1 (complex) destabilizes PROX1 by polyubiquitination. PMID 36433955
11. Cullin4-RBX1-DDB1 (complex) destabilizes PYGO2 by polyubiquitination. PMID 26170450
12. Cullin4-RBX1-DDB1 (complex) destabilizes SDE2 by polyubiquitination. PMID 27906959
13. Cullin4-RBX1-DDB1 (complex) destabilizes ST7 by polyubiquitination. PMID 30945288
14. Cullin4-RBX1-DDB1 (complex) destabilizes TDG by polyubiquitination. PMID 24962565
15. Cullin4-RBX1-DDB1 (complex) destabilizes WIPI2 by polyubiquitination. PMID 30898011
16. Cullin4-RBX1-DDB1 (complex) destabilizes CSNK1A1 by ubiquitination. PMID 26131937
17. Cullin4-RBX1-DDB1 (complex) destabilizes LATS1 by ubiquitination. PMID 25026211
18. Cullin4-RBX1-DDB1 (complex) destabilizes LATS2 by ubiquitination. PMID 25026211
19. Cullin4-RBX1-DDB1 (complex) destabilizes UNG by ubiquitination. PMID 20870715